EC 3.5.1.121: protein N-terminal asparagine amidohydrolase (BRENDA)
Reaction: N-terminal L-asparaginyl-[protein] + H2O = N-terminal L-aspartyl-[protein] + NH3
Class: Hydrolases > Acting on carbon-nitrogen bonds, other than peptide bonds > In linear amides
Synonyms: amidohydrolase for N-terminal asparagine, N-terminal amidase, N-terminal asparagine amidohydrolase, Nt-amidase, NTA1, NTAN1, NTAN1 amidase, NTAN1p amidase, NtN-amidase, PNAD, protein NH2-terminal asparagine deamidase, yNta1
MetaCyc pathways: Arg/N-end rule pathway (eukaryotic)

Protein in Mus musculus: Ntan1 (Q64311) [Balogh 2001, Grigoryev 1996, Kwon 2000]
Natural substrates and products in Mus musculus: N-terminal L-asparaginyl-[protein] + H2O -> N-terminal L-aspartyl-[protein] + NH3 [Balogh 2001, Grigoryev 1996, Kwon 2000]
Substrates and products in Mus musculus: the NtN-amidase is a 310-residue amidohydrolase from Mus musculus is specific for N-terminal asparagine [Grigoryev 1996]; N-terminal L-asparaginyl-[protein] + H2O -> N-terminal L-aspartyl-[protein] + NH3 (purified, 35S-labeled X DHFR protein bearing Asn at its N-terminus is used as substrate) [Grigoryev 1996]; N-terminal L-asparaginyl-[protein] + H2O -> N-terminal L-aspartyl-[protein] + NH3 (Asp-DHFR protein bearing Asn at its N-terminus is used as substrate) [Kwon 2000]
Function in Mus musculus: malfunction (NTAN1-deficient mice are better than wild-type mice on black-white and horizontal-vertical discrimination learning. They are also better at 8-week Morris maze retention testing when a reversal trial is not included in the testing procedures. In all three tasks NTAN1-deficient mice appear to use a strong win-stay strategy. It is concluded that inactivating the asparagine-specific branch of the N-end rule pathway in mice results in impaired spatial learning with concomitant compensatory restructuring of the nervous system in favor of non-spatial (stimulus-response) learning) [Balogh 2001]; metabolism (the enzyme is involved in the mammalian N-end rule pathway, overview) [Balogh 2001]; metabolism (the enzyme is involved in the mammalian N-end rule pathway, comparison of enzymatic reactions that underlie the activity of N-dt and N-ds residues in the N-end rule pathways of different organisms, overview) [Grigoryev 1996]; physiological function (the N-end rule relates the in vivo half-life of a protein to the identity of its N-terminal residue. In mammals, the tertiary destabilizing N-terminal residues asparagine and glutamine function through their conversion, by enzymatic deamidation, into the secondary destabilizing residues aspartate and glutamate, whose destabilizing activity requires their enzymatic conjugation to arginine, one of the primary destabilizing residues. The NtN-amidase is a 310-residue amidohydrolase specific for N-terminal asparagine. Recombinant NtN-amidase retains its asparagine selectivity in vivo and can implement the asparagine-specific subset of the N-end rule) [Grigoryev 1996]; malfunction (Ntan1-/- mice lack NtN-amidase and the asparagine-specific branch of the N-end rule pathway. The phenoytpe shows altered activity, social behavior, and spatial memory in mice lacking the NTAN1p amidase and the asparagine branch of the N-end rule pathway. The Ntan1-/- mouse strains lacking the NtN-amidase activity but retaining glutamine-specific NtQ amidase, EC 3.5.1.122, show that the two enzymes are encoded by different genes. Among the normally short-lived N-end rule substrates, only those bearing N-terminal asparagine became long-lived in Ntan1-/- fibroblasts. The Ntan1-/- mice are fertile and outwardly normal but differ from their congenic wild-type counterparts in spontaneous activity, spatial memory, and a socially conditioned exploratory phenotype) [Kwon 2000]; metabolism (the enzyme is involved in the mammalian N-end rule pathway. The N-end rule relates the in vivo half-life of a protein to the identity of its N-terminal residue. N-terminal asparagine and glutamine are tertiary destabilizing residues, in that they are enzymatically deamidated to yield secondary destabilizing residues aspartate and glutamate, which are conjugated to arginine, a primary destabilizing residue) [Kwon 2000]
Expression in Mus musculus: down-regulated (the enzyme expression is downregulated upon the conversion of myoblasts into myotubes) [Grigoryev 1996]
Localisation in Mus musculus: cytosol (NtN-amidase is located in both the cytosol and the nucleus) [Grigoryev 1996]; nucleus (NtN-amidase is located in both the cytosol and the nucleus) [Grigoryev 1996]
Source tissue in Mus musculus: brain [Balogh 2001, Kwon 2000]; kidney [Grigoryev 1996]; liver [Grigoryev 1996]; lymphoma cell [Grigoryev 1996]; MEL-C19 cell [Grigoryev 1996]; ubiquitous enzyme expression in mouse tissues, expression profile and analysis [Grigoryev 1996]; myoblast [Grigoryev 1996]; embryo (in wild-type embryos, Ntan1 is strongly expressed in the branchial arches and in the tail and limb buds) [Kwon 2000]
Variants in Mus musculus: generation of enzyme-deficient NTAN1-/- mice [Balogh 2001]; recombinant mouse NtN-amidase enzyme expressed in an enzyme-mutant Saccharomyces cerevisiae strain can implement the asparagine-specific subset of the yeast N-end rule [Grigoryev 1996]; construction and analysis of mouse strains lacking the asparagine-specific N-terminal amidase (NtN-amidase), encoded by the Ntan1 gene, by deletion-disruption of the mouse Ntan1 gene [Kwon 2000]
Subunits in Mus musculus: x * 35000, about, sequence calculation [Grigoryev 1996]
Molecular weight in Mus musculus: 35000 Da [Grigoryev 1996]
pI in Mus musculus: 6.1 (sequence calculation) [Grigoryev 1996]
Cloning in Mus musculus: gene Ntan1, DNA and amino acid sequence determination and analysis, Ntan1 promoter identification, chromosome mapping of gene Ntan1 reveals that Ntan1 is located in the proximal region of mouse chromosome 16, the gene is located in the proximal region of mouse chromosome 16 and contains 10 exons ranging from 54 to 177 base pairs in length, recombinant expression of full-length mouse NtN-amidase in Saccharomyces cerevisiae nta1DELTA enzyme-deficient strain [Grigoryev 1996]; gene Ntan1, chromosomal localization and expression analysis, recombinant expression of N-terminally GFP-tagged 65-kDa in NTAN1pmouse 3T3 cells [Kwon 2000]
Names used in Mus musculus: NTAN1 amidase [Balogh 2001]; NTAN1 [Grigoryev 1996, Kwon 2000]; NtN-amidase [Grigoryev 1996]; NTAN1p amidase [Kwon 2000]

Protein in Sus scrofa: studied in [Stewart 1994]
Natural substrates and products in Sus scrofa: intracellular eukaryotic proteins with N-terminal methionine-asparagin sequences as potential substrates in vivo, overveiw [Stewart 1994]; N-terminal L-asparaginyl-[protein] + H2O -> N-terminal L-aspartyl-[protein] + NH3 [Stewart 1994]
Substrates and products in Sus scrofa: enzyme PNAD does not act on internal asparagine residues and requires a free Nalpha-amino groups. It has reduced or no activity on NH2-terminal asparagine dipeptides and no activity toward free asparagine or asparagine amide. It does not act on any NH2-terminal glutamine substrates [Stewart 1994]; N-terminal L-asparaginyl-[protein] + H2O -> N-terminal L-aspartyl-[protein] + NH3 (the enzyme specifically converts NH2-terminal asparagine residues of peptide and protein substrate to aspartic acid) [Stewart 1994]
Inhibitors (-) in Sus scrofa: Co2+ (complete irreversible inhibition at 0.2 mM) [Stewart 1994]; Cu2+ (complete irreversible inhibition at 0.2 mM) [Stewart 1994]; Fe2+ (complete irreversible inhibition at 0.2 mM) [Stewart 1994]; iodoacetic acid (55% inhibition at 0.25 mM) [Stewart 1994]; Li+ (complete inhibition at 0.2 mM) [Stewart 1994]; Mn2+ (complete irreversible inhibition at 0.2 mM) [Stewart 1994]; no inhibition by DTT, PMSF, Na2SO4, Mg2+, Ca2+, Na+, and EDTA [Stewart 1994]; N-ethylmaleimide (50% inhibition at 0.25 mM) [Stewart 1994]; Zn2+ (complete irreversible inhibition at 0.2 mM) [Stewart 1994]
Function in Sus scrofa: metabolism (the enzyme is involved in the N-end rule-mediated degradation in eukaryotic cells, pathway overview) [Stewart 1994]; physiological function (conversion of the resulting NH2-terminal asparagine to aspartic acid by enzyme PNAD renders the protein susceptible to arginylation, polyubiquitinylation and degradation as specified by the N-end rule. Proteins beginning with Met-Asp, Met-Glu, and Met-Asn sequences are Nalpha-acetylated, while those beginning with Met-Gln sequences are not. The enzyme protein NH2-terminal asparagine deamidase (PNAD) catalyzes the specific deamidation of peptide-bound NH2-terminal asparagine residues) [Stewart 1994]
Localisation in Sus scrofa: soluble (the enzyme PNAD does not contain disulfide bridges and exists as a soluble enzyme in monomeric form) [Stewart 1994]
Source tissue in Sus scrofa: liver [Stewart 1994]
Subunits in Sus scrofa: monomer (1 * 33000, SDS-PAGE) [Stewart 1994]; enzyme amino acid composition, overview [Stewart 1994]
Molecular weight in Sus scrofa: 33000 Da (1 * 33000, SDS-PAGE) [Stewart 1994]; 34000 Da (native enzyme, gel filtration) [Stewart 1994]
pH optimum in Sus scrofa: 7.4 (assay at) [Stewart 1994]
Temperature optimum in Sus scrofa: 37 °C (assay at) [Stewart 1994]
Purification in Sus scrofa: native enzyme 11515fold to homogeneity from liver by anion exchange chromatography, ammonium sulfate fractionation, gel filtration, and another step of anion exchange chromatgraphy, follwed by chromatofocusing and again gel filtration [Stewart 1994]
Names used in Sus scrofa: PNAD [Stewart 1994]; protein NH2-terminal asparagine deamidase [Stewart 1994]

Protein in Homo sapiens: NTAN1 (Q96AB6) [Cantor 2011]
Natural substrates and products in Homo sapiens: N-terminal L-asparaginyl-[protein] + H2O -> N-terminal L-aspartyl-[protein] + NH3 [Cantor 2011]
Substrates and products in Homo sapiens: hNTAN1 is highly selective for the hydrolysis of N-terminal peptidyl L-Asn but fails to deamidate free L-Asn or L-Gln, N-terminal peptidyl L-Gln, or acetylated N-terminal peptidyl L-Asn [Cantor 2011]
Inhibitors (-) in Homo sapiens: Co2+ (partial inhibition at 0.050 mM) [Cantor 2011]; Cu2+ (complete inhibition at 0.050 mM) [Cantor 2011]; Mn2+ (partial inhibition at 0.050 mM) [Cantor 2011]; no inhibition by Mg2+, Ca2+, EDTA, or D-desthiobiotin [Cantor 2011]; Ni2+ (partial inhibition at 0.050 mM) [Cantor 2011]; Zn2+ (complete inhibition at 0.050 mM) [Cantor 2011]
KM in Homo sapiens: Michaelis-Menten kinetic modelling [Cantor 2011]
Function in Homo sapiens: malfunction (hNTAN1 is shown to possess a critical Cys residue that is absolutely required for catalysis, corroborated in part by abolishment of activity through the Cys75Ala point mutation) [Cantor 2011]; metabolism (the enzyme is involved in the mammalian N-end rule pathway) [Cantor 2011]; physiological function (the enzymatic deamidation of N-terminal L-Asn by N-terminal asparagine amidohydrolase (NTAN1) is a feature of the ubiquitin-dependent N-end rule pathway of protein degradation, which relates the in vivo half-life of a protein to the identity of its N-terminal residue. hNTAN1 is shown to possess a critical Cys residue that is absolutely required for catalysis, corroborated in part by abolishment of activity through the Cys75Ala point mutation. The exposure of a conserved L-Pro at the N-terminus of hNTAN1 following removal of the initiating L-Met is important for the function of the enzyme) [Cantor 2011]
Source tissue in Homo sapiens: liver [Cantor 2011]
Variants in Homo sapiens: C160A (site-directed mutagenesis, the mutant show unaltered activity compared to the wild-type enzyme) [Cantor 2011]; C75A (site-directed mutagenesis, inactive mutant) [Cantor 2011]; C75S (site-directed mutagenesis, inactive mutant) [Cantor 2011]; C75T (site-directed mutagenesis, inactive mutant) [Cantor 2011]
pH optimum in Homo sapiens: 7.5 (assay at) [Cantor 2011]
Temperature optimum in Homo sapiens: 37 °C (assay at) [Cantor 2011]
Cloning in Homo sapiens: gene NTAN1, phylogenetic analysis, recombinant expression of N-terminally His6-tagged wild-type and mutant enzymes with a C-terminal strepII-tag or a FLAG-strepII tandem affinity tag in Escherichia coli strain BL21(DE3), method improvement [Cantor 2011]
Purification in Homo sapiens: recombinant tagged wild-type and mutant enzymes from Escherichia coli strain BL21(DE3) by affinity cromatography and ultrafiltration, method improvement [Cantor 2011]
Names used in Homo sapiens: N-terminal asparagine amidohydrolase [Cantor 2011]; NTAN1 [Cantor 2011]

Protein in Saccharomyces cerevisiae: NTA1 (P40354) [Grigoryev 1996, Kim 2016]
Natural substrates and products in Saccharomyces cerevisiae: N-terminal L-asparaginyl-[protein] + H2O -> N-terminal L-aspartyl-[protein] + NH3 [Grigoryev 1996, Kim 2016]
Substrates and products in Saccharomyces cerevisiae: the NTA1-encoded Nt-amidase of Saccharomyces cerevisiae can deamidate N-terminal Asn or Gln, cf. EC 3.5.1.122 [Grigoryev 1996]; N-terminal L-asparaginyl-[protein] + H2O -> N-terminal L-aspartyl-[protein] + NH3 (purified, 35S-labeled X DHFR test proteins bearing either Asn, Gln, or Asp at their N termini are used as substrates) [Grigoryev 1996]; dual specificity of yeast Nta1 (yNta1), importance of second-position residues in Asn/Gln-bearing N-terminal degradation signals (N-degrons), also cf. EC 3.5.1.121 Specific hydrogen bonds stabilize interactions between N-degron peptides and hydrophobic peripheral regions of the active site pocket, interactions between Nta1 and N-degron peptides, detailed overview. The enzyme shows asparagine-specific enzyme activity with dipeptides An-Val and Asn-Gly, Michaelis-Menten kinetics [Kim 2016]
KM in Saccharomyces cerevisiae: asparagine-specific enzyme activity with dipeptides Gln-Val and Gln-Gly, Michaelis-Menten kinetics, overview [Kim 2016]
Function in Saccharomyces cerevisiae: malfunction (recombinant mouse NtN-amidase enzyme expressed in an enzyme-mutant Saccharomyces cerevisiae strain can implement the asparagine-specific subset of the yeast N-end rule) [Grigoryev 1996]; metabolism (the enzyme is involved in the mammalian N-end rule pathway, comparison of enzymatic reactions that underlie the activity of N-dt and N-ds residues in the N-end rule pathways of different organisms, overview) [Grigoryev 1996]; physiological function (the N-end rule relates the in vivo half-life of a protein to the identity of its N-terminal residue. In mammals, the tertiary destabilizing N-terminal residues asparagine and glutamine function through their conversion, by enzymatic deamidation, into the secondary destabilizing residues aspartate and glutamate, whose destabilizing activity requires their enzymatic conjugation to arginine, one of the primary destabilizing residues. The NtN-amidase is a 310-residue amidohydrolase specific for N-terminal asparagine. Recombinant NtN-amidase retains its asparagine selectivity in vivo and can implement the asparagine-specific subset of the N-end rule) [Grigoryev 1996]; metabolism (the first step of the hierarchically organized Arg/N-end rule pathway of protein degradation is deamidation of the N-terminal glutamine and asparagine residues of substrate proteins to glutamate and aspartate, respectively. These reactions are catalyzed by the N-terminal amidase (Nt-amidase) Nta1 in fungi such as Saccharomyces cerevisiae, and by the glutamine-specific Ntaq1 and asparagine-specific Ntan1 Nt-amidases in mammals. Specific deamidation mechanisms in the first step of the N-end rule pathway) [Kim 2016]
Expression in Saccharomyces cerevisiae: down-regulated (the enzyme expression is downregulated upon the conversion of myoblasts into myotubes) [Grigoryev 1996]
Source tissue in Saccharomyces cerevisiae: ubiquitous enzyme expression in mouse tissues [Grigoryev 1996]; myoblast [Grigoryev 1996]
Subunits in Saccharomyces cerevisiae: monomer (in solution, yNta1 is a monomer containing 14 beta-strands, 11 alpha-helices, and three 310-helices. The core region of the enzyme shows antiparallel and parallel mixed beta-sheets surrounded by helices, and these sixstranded beta-sheets face each other) [Kim 2016]
Cloning in Saccharomyces cerevisiae: gene Ntan1 gene is located in the proximal region of mouse chromosome 16 and contains 10 exons ranging from 54 to 177 base pairs in length, recombinant expression of mouse NtN-amidase in Saccharomyces cerevisiae nta1DELTA enzyme-deficient strain [Grigoryev 1996]
Names used in Saccharomyces cerevisiae: NTA1 [Grigoryev 1996, Kim 2016]; NtN-amidase [Grigoryev 1996]; N-terminal amidase [Kim 2016]; Nt-amidase [Kim 2016]; yNta1 [Kim 2016]

Protein in Rattus norvegicus: studied in [Hirai 2006]
Natural substrates and products in Rattus norvegicus: N-terminal L-asparaginyl-[protein] + H2O -> N-terminal L-aspartyl-[protein] + NH3 [Hirai 2006]
Function in Rattus norvegicus: metabolism (the enzyme is involved in the mammalian N-end rule pathway) [Hirai 2006]; physiological function (Ntan1 (amidohydrolase for N-terminal asparagine) is a magnetism responsive gene in rat brain. Ntan1 is an essential component of a protein degradation signal, which is a destabilizing N-terminal residue of a protein, in the N-end rule. Overexpression of gene Ntan1 results in a marked decrease in the MAP2 protein expression in hippocampal neurons. Brief magnetism leads to the induction of Ntan1 responsible for MAP2 protein degradation through ubiquitin-proteasome pathway in rat hippocampal neurons) [Hirai 2006]
Expression in Rattus norvegicus: up-regulated (gene Ntan1 mRNA is increased about 3fold after 3 h in response to brief magnetism. Brief magnetism also increases the transcriptional activity of Ntan1 promoter by luciferase reporter assay) [Hirai 2006]
Source tissue in Rattus norvegicus: brain [Hirai 2006]; cell culture [Hirai 2006]; hippocampus [Hirai 2006]; neuron (hippocampal neurons) [Hirai 2006]
Cloning in Rattus norvegicus: gene Ntan1, rat Ntan1 promoter (-1361 to +99) is prepared from rat genomic DNA by PCR, sequence comparisons, overexpression of Ntan1 using recombinant Ntan1 adenovirus vector resulting in a marked decrease in the MAP2 protein expression in hippocampal neurons [Hirai 2006]
Names used in Rattus norvegicus: amidohydrolase for N-terminal asparagine [Hirai 2006]; NTAN1 [Hirai 2006]

Protein in Mus musculus BALB/c: Ntan1 (Q64311) [Grigoryev 1996]
Natural substrates and products in Mus musculus BALB/c: N-terminal L-asparaginyl-[protein] + H2O -> N-terminal L-aspartyl-[protein] + NH3 [Grigoryev 1996]
Substrates and products in Mus musculus BALB/c: the NtN-amidase is a 310-residue amidohydrolase from Mus musculus is specific for N-terminal asparagine [Grigoryev 1996]; N-terminal L-asparaginyl-[protein] + H2O -> N-terminal L-aspartyl-[protein] + NH3 (purified, 35S-labeled X DHFR protein bearing Asn at its N-terminus is used as substrate) [Grigoryev 1996]

Protein in Mus musculus C129: Ntan1 (Q64311) [Kwon 2000]
Natural substrates and products in Mus musculus C129: N-terminal L-asparaginyl-[protein] + H2O -> N-terminal L-aspartyl-[protein] + NH3 [Kwon 2000]
Substrates and products in Mus musculus C129: N-terminal L-asparaginyl-[protein] + H2O -> N-terminal L-aspartyl-[protein] + NH3 (Asp-DHFR protein bearing Asn at its N-terminus is used as substrate) [Kwon 2000]

Protein in Mus musculus 129: Ntan1 (Q64311) [Balogh 2001]
Natural substrates and products in Mus musculus 129: N-terminal L-asparaginyl-[protein] + H2O -> N-terminal L-aspartyl-[protein] + NH3 [Balogh 2001]

References:
[Cantor 2011] Cantor, J.; Stone, E.; Georgiou, G. Expression and biochemical characterization of the human enzyme N-terminal asparagine amidohydrolase (2011), Biochemistry, 50, 3025-3033.
[Balogh 2001] Balogh, S.; McDowell, C.; Tae Kwon, Y.; Denenberg, V. Facilitated stimulus-response associative learning and long-term memory in mice lacking the NTAN1 amidase of the N-end rule pathway (2001), Brain Res., 892, 336-343.
[Stewart 1994] Stewart, A.; Arfin, S.; Bradshaw, R. Protein NH2-terminal asparagine deamidase: isolation and characterization of a new enzyme (1994), J. Biol. Chem., 269, 23509-23517.
[Grigoryev 1996] Grigoryev, S.; Stewart, A.E.; Kwon, Y.T.; Arfin, S.M.; Bradshaw, R.A.; Jenkins, N.A.; Copeland, N.G.; Varshavsky, A. A mouse amidase specific for N-terminal asparagine. The gene, the enzyme, and their function in the N-end rule pathway (1996), J. Biol. Chem., 271, 28521-28532.
[Hirai 2006] Hirai, T.; Taniura, H.; Goto, Y.; Ogura, M.; Sng, J.; Yoneda, Y. Stimulation of ubiquitin-proteasome pathway through the expression of amidohydrolase for N-terminal asparagine (Ntan1) in cultured rat hippocampal neurons exposed to static magnetism (2006), J. Neurochem., 96, 1519-1530.
[Kwon 2000] Kwon, Y.; Balogh, S.; Davydov, I.; Kashina, A.; Yoon, J.; Xie, Y.; Gaur, A.; Hyde, L.; Denenberg, V.; Varshavsky, A. Altered activity, social behavior, and spatial memory in mice lacking the NTAN1p amidase and the asparagine branch of the N-end rule pathway (2000), Mol. Cell. Biol., 20, 4135-4148.
[Kim 2016] Kim, M.K.; Oh, S.J.; Lee, B.G.; Song, H.K. Structural basis for dual specificity of yeast N-terminal amidase in the N-end rule pathway (2016), Proc. Natl. Acad. Sci. USA, 113, 12438-12443.